A lipid-related gene of Saccharomyces cerevisiae S288c (LIPID MAPS Proteome Database).

EC Number: 2.3.1.41
Catalytic Activity: Acyl-[acyl-carrier-protein] + malonyl-[acyl- carrier-protein] = 3-oxoacyl-[acyl-carrier-protein] + CO(2) + [acyl-carrier-protein].
Function: Possibly involved in the synthesis of a specialized molecule, probably related to a fatty acid, which is essential for mitochondrial respiration. Is essential for oxygen uptake and the presence of cytochromes A and B.
Similarity: Belongs to the beta-ketoacyl-ACP synthases family
Similarity: Belongs to the beta-ketoacyl-ACP synthases family. {ECO:0000305}.
Subcellular Location: Mitochondrion .
Subcellular Location: Mitochondrion {ECO:0000269 PubMed:14562095}.
KEGG pathways: Biotin metabolism; Fatty acid biosynthesis; Fatty acid biosynthesis, elongation; Fatty acid metabolism; Metabolic pathways
BioCyc pathways: fatty acid biosynthesis initiation; fatty acid biosynthesis initiation II; octanoyl-ACP biosynthesis (mitochondria); octanoyl-ACP biosynthesis (mitochondria, yeast); palmitate biosynthesis; palmitate biosynthesis I (animals and fungi)
GO function: 3-oxoacyl-[acyl-carrier-protein] synthase activity (ISA)
GO process: fatty acid biosynthetic process (ISA)
GO component: mitochondrion (IEA)
Domains: 3-oxoacyl-[acyl-carrier-protein] synthase 2; Beta-ketoacyl synthase, C-terminal; Beta-ketoacyl synthase, N-terminal; Beta-ketoacyl synthase, active site; Thiolase-like; Thiolase-like, subgroup

The entry described above is CEM1, fatty acid synthase CEM1 (Saccharomyces cerevisiae S288c).